sucrose-3-isobutanoyl-4-isovalerate (cpd31420) in ModelSEED biochemistry

formula C21H36O13, charge 0, mass 496.508; SMILES CC(C)CC(=O)O[C@H]1[C@H](OC(=O)C(C)C)[C@@H](O)[C@@H](O[C@]2(CO)O[C@H](CO)[C@@H](O)[C@@H]2O)O[C@@H]1CO; InChIKey ADCQBVGFARUXKA-CAHKLHCGSA-N

Synonyms: 3-isobutanoyl-4-(3-methylbutanoyl)sucrose; 3-isobutanoyl-4-(isovaleryl)sucrose

MetaCyc CPD-19023

Formed in:
- Isobutyryl-CoA + sucrose mono-4-isovalerate <=> CoA + sucrose-3-isobutanoyl-4-isovalerate (rxn60052)
Consumed in:
- Isovaleryl-CoA + sucrose-3-isobutanoyl-4-isovalerate <=> CoA + sucrose-3-isobutanoyl-4-isovaleroyl-3'-isovalerate (rxn60363)